L-Threonine (cpd00161) in ModelSEED biochemistry

formula C4H9NO3, charge 0, mass 119.0; SMILES C[C@@H](O)[C@H]([NH3+])C(=O)[O-]; InChIKey AYFVYJQAPQTCCC-GBXIJSLDSA-N

Synonyms: (2S,3R)-2-ammonio-3-hydroxybutanoate; (2S,3R)-2-azaniumyl-3-hydroxybutanoate; 2-Amino-3-hydroxybutyric acid; 2-amino-3-hydroxybutyric acid; L-thr; thr; thre; threonine

KEGG C00188; MetaCyc THR; ChEBI 57926; BiGG thr__L

Formed in:
- H2O + O-Phospho-L-homoserine => Phosphate + L-Threonine (rxn01069, EC 4.2.3.1, 4.2.99.2)
- H2O [inside] + ATP [inside] + L-Threonine [outside] => ADP [inside] + Phosphate [inside] + H+ [inside] + L-Threonine [inside] (rxn05169, EC 3.6.3.21)
- H+ [outside] + L-Threonine [outside] <=> H+ [inside] + L-Threonine [inside] (rxn05300)
- H2O + L-Threonine phosphate => Phosphate + L-Threonine (rxn09212)
- H+ [outside] + L-Threonine [inside] <=> H+ [inside] + L-Threonine [outside] (rxn09304)
- L-Threonine [outside] + Na+ [outside] <=> L-Threonine [inside] + Na+ [inside] (rxn09306)
- L-Threonine [inside] <=> L-Threonine [outside] (rxn09307)
- H+ [outside] + L-Threonine [inside] <=> H+ [inside] + L-Threonine [third compartment] (rxn12456)
- H2O + ala-L-Thr-L <=> L-Alanine + L-Threonine (rxn12644)
- H2O + ala-thr => L-Alanine + L-Threonine (rxn18044, EC 3.4.13.18)
- 7 H2O + Vibriobactin => H+ + 2 L-Threonine + 3 2,3-Dihydroxybenzoate + Bis(3-aminopropyl)amine (rxn21287)
- H2O + L-ala-L-thr <=> L-Alanine + L-Threonine (rxn30242)
- ADP [inside] + L-Threonine [outside] => ATP [inside] + L-Threonine [inside] (rxn34122)
- H2O + beta-tabtoxin <=> L-Threonine + tabtoxinine-beta-lactam (rxn47716)
- H2O + L-threonyl-L-threonine => 2 L-Threonine (rxn56297)
- H2O + L-threonyl-L-serine <=> L-Serine + L-Threonine (rxn56298)
- H2O + L-seryl-L-threonine <=> L-Serine + L-Threonine (rxn56300)
Consumed in:
- L-Threonine <=> Glycine + Acetaldehyde (rxn00541, EC 4.1.2.5)
- L-Threonine => NH3 + 2-Oxobutyrate (rxn00737, EC 4.3.1.19)
- NAD + L-Threonine <=> NADH + H+ + L-2-Amino-acetoacetate (rxn01068, EC 1.1.1.103)
- L-Threonine <=> D-Threonine (rxn01070, EC 5.1.1.6)
- ATP + L-Threonine <=> ADP + H+ + L-Threonine phosphate (rxn04386, EC 2.7.1.-, 2.7.1.177)
- L-Threonine + Fluoroacetaldehyde <=> Acetaldehyde + 4-Fluoro-L-threonine (rxn05014, EC 2.2.1.8)
- 0.4928 L-Glutamate + 0.7723 Glycine + 0.5051 L-Alanine + 0.6114 L-Lysine + 0.2801 L-Aspartate + 0.3653 L-Arginine + 0.4928 L-Glutamine + 0.4091 L-Serine + 0.2145 L-Methionine + 0.1028 L-Tryptophan + 0.3329 L-Phenylalanine + 0.2097 L-Tyrosine + 0.1073 L-Cysteine + 0.6555 L-Leucine + 0.1546 L-Histidine + 0.3041 L-Proline + 0.2801 L-Asparagine + 0.5807 L-Valine + 0.3526 L-Threonine + 0.5107 L-Isoleucine <=> Protein (rxn05296)
- ATP + L-Threonine + tRNA(Thr) <=> PPi + AMP + 2 H+ + L-Threonyl-tRNA(Thr) (rxn06447, EC 6.1.1.3)
- ATP + 2 L-Threonine <=> ADP + Phosphate + H+ + Thr-Thr (rxn09898)
- ATP + L-Leucine + L-Threonine <=> ADP + Phosphate + H+ + Thr-Leu (rxn09904)
- ATP + L-Methionine + L-Threonine <=> ADP + Phosphate + H+ + Thr-Met (rxn09911)
- ATP + L-Phenylalanine + L-Threonine <=> ADP + Phosphate + H+ + Thr-Phe (rxn09916)
- ATP + L-Glutamine + L-Threonine <=> ADP + Phosphate + H+ + Thr-Gln (rxn09928)
- ATP + Glycine + L-Threonine <=> ADP + Phosphate + H+ + Thr-Gly (rxn09930)
- ATP + L-Threonine + 7-mercaptoheptanoic acid <=> ADP + Phosphate + H+ + 7-mercaptoheptanoylthreonine (rxn10425)
- ATP + 2 O2 + 2 L-Lysine + L-Threonine + SALC + (R)-3-Hydroxybutanoate + Octadecenoyl-CoA <=> 5 H2O + ADP + Phosphate + CoA + CO2 + 4 H+ + Mycobactin S (rxn10698)
- NAD + L-Threonine <=> NADH + H+ + 2-Amino-acetoacetate (rxn11130)
- 430.6 ATP + 3.6 L-Glutamate + 9.2 Glycine + 8.6 L-Alanine + 7.2 L-Lysine + 3.1 L-Aspartate + 4.1 L-Arginine + 6.4 L-Glutamine + 5.1 L-Serine + 2.5 L-Methionine + 1.7 L-Tryptophan + 3.8 L-Phenylalanine + 2.7 L-Tyrosine + 3.4 L-Cysteine + 8.7 L-Leucine + 1.5 L-Histidine + 3.5 L-Proline + 5.9 L-Asparagine + 7.2 L-Valine + 5.6 L-Threonine + 6.1 L-Isoleucine <=> 430.6 ADP + 430.6 Phosphate + 100 PROT (rxn11295)
- H2O + NAD + L-Threonine => NADH + Acetate + Glycine + 2 H+ (rxn13143)
- CoA + L-Threonine <=> Acetyl-CoA + Glycine + H2 (rxn13847)
- L-Threonine + 2,3-dihydroxybenzoate-VibB + VibF <=> 2 H2O + dihydroxyphenyl-5-methyloxazoline-VibF + VibB (rxn21288)
- L-Glutamate + L-Lysine + L-Arginine + 2 L-Serine + L-Tyrosine + 2 L-Threonine + L-2,4-Diaminobutyrate + 2 N5-formyl-N5-hydroxy-L-ornithine <=> 12 H2O + ferribactin (rxn21417)
- 6 ATP + 3 Glycine + 3 L-Threonine + 3 2,3-Dihydroxybenzoate <=> 3 H2O + 6 PPi + 6 AMP + 3 H+ + Corynebactin (rxn25527)
- ATP + H+ + L-Threonine <=> PPi + L-threonyl-AMP (rxn25529)
- ATP + L-Threonine + THR-tRNAs <=> PPi + AMP + 2 H+ + Charged-THR-tRNAs (rxn27324, EC 6.1.1.3)
- 0.378 L-Glutamate + 0.74 Glycine + 0.624 L-Alanine + 0.38 L-Lysine + 0.417 L-Aspartate + 0.319 L-Arginine + 0.529 L-Serine + 0.372 L-Methionine + 0.272 L-Tryptophan + 0.336 L-Phenylalanine + 0.307 L-Tyrosine + 0.423 L-Leucine + 0.358 L-Histidine + 0.483 L-Proline + 0.474 L-Valine + 0.467 L-Threonine + 0.423 L-Isoleucine + 0.231 L-Cystine <=> Amino acid (rxn31586)
- 1.527 L-Glutamate + 0.044 Glycine + 1.153 L-Alanine + 5.7e-05 L-Lysine + 0.414 L-Aspartate + 0.096 L-Arginine + 0.612 L-Serine + 0.123 L-Methionine + 0.004 L-Tryptophan + 0.313 L-Phenylalanine + 0.244 L-Tyrosine + 1.509 L-Leucine + 0.091 L-Histidine + 0.762 L-Proline + 0.249 L-Valine + 0.175 L-Threonine + 0.464 L-Isoleucine + 0.031 L-Cystine <=> Protein (rxn31601)
- L-Threonine <=> L-Threonine_biomass (rxn34279)
- L-Threonine + D-Lactate => H2O + 3 H+ + N-Acetyl-L-glutamate (rxn38864, EC 3.5.1.14)
- L-Lactate + L-Threonine => H2O + 3 H+ + N-Acetyl-L-glutamate (rxn38865, EC 3.5.1.14)
- Pyruvate + L-Threonine => H2O + H+ + N-Acetyl-L-glutamate (rxn38866, EC 3.5.1.14)
- ATP + L-Threonine + H2CO3 <=> H2O + PPi + L-Threonylcarbamoyladenylate (rxn40257, EC 2.7.7.87)
- ATP + L-Threonine + ACP <=> PPi + AMP + L-Threonyl-Threonyl-Carrier-Proteins (rxn41860, EC 6.2.1.ab)
- 11 ATP + L-Glutamate + L-Lysine + L-Arginine + 2 L-Serine + L-Tyrosine + 2 L-Threonine + L-2,4-Diaminobutyrate + 2 N5-formyl-N5-hydroxy-L-ornithine => H2O + 11 PPi + 11 AMP + 11 H+ + ferribactin (rxn42091)
- ATP + L-Threonine + ACP <=> PPi + AMP (rxn43204)
- ATP + L-Threonine + THR-tRNAs <=> PPi + AMP (rxn44292, EC 6.1.1.3)
- O2 + 2-Oxoglutarate + L-Threonine => CO2 + Succinate + 4-Hydroxy-L-threonine (rxn44376)
- NAD + L-Threonine <=> NADH + CO2 + Aminoacetone (rxn45276, EC 1.1.1.103)
- L-Threonine <=> H2O + 2-Aminobut-2-enoate (rxn45899)
- ATP + L-Threonine + CPD-17733 <=> ADP + Phosphate + H+ + CPD-17741 (rxn46132)
- L-Threonine + CDPDIACYLGLYCEROL <=> CMP + H+ + L-1-PHOSPHATIDYL-THREONINE (rxn46617, EC 2.7.8.M5)
- 10 ATP + L-Leucine + 3 L-Threonine + 6 L-2,4-Diaminobutyrate + 6-methyloctanoyl-CoA => CoA + 10 PPi + 10 AMP + 11 H+ + polymyxin A (rxn46722)
- 2 ATP + L-Valine + L-Threonine + 4-HMA-AcmD-Proteins <=> 2 ADP + 2 Phosphate + 2 H+ + 4-MHA-THR-VAL-AcmD-Proteins (rxn47209)
- ATP + L-Threonine + tabtoxinine-beta-lactam <=> PPi + AMP + H+ + beta-tabtoxin (rxn47904)
- L-Threonine + 2-acetamido-2-deoxy-beta-uronatemannosyl-(beta1->4)-2,3-diacetamido-2,3-dideoxy-beta-D-uronateglucosyl-(1->3)-N-acetyl-alpha-D-glucosaminyl-(C55 omega-saturated dolichyl phosphate) <=> H2O + 6-(L-threonyl)-2-acetamido-2-deoxy-beta-uronatemannosyl-(1->4)-2,3-diacetamido-2,3-dideoxy-beta-D-uronateglucosyl-(1->3)-N-acetyl-alpha-D-glucosaminyl-(C55 omega-saturated dolichyl phosphate) (rxn47927)
- ATP + L-Threonine + 2,3-dihydroxybenzoate-VibB + VibF <=> H2O + PPi + AMP + ACP + dihydroxyphenyl-5-methyloxazoline-VibF (rxn48333)
- ATP + L-Threonine + CPD-17744 <=> ADP + Phosphate + H+ + CPD-17746 (rxn48505)
- L-Threonine <=> H2O + 2-aminobut-2-enoate (rxn51224)
- ATP + L-Threonine + holo-[peptidyl-carrier protein] <=> PPi + AMP + L-threonyl-[peptidyl-carrier protein] (rxn55106)
- 11 ATP + L-Glutamate + L-Lysine + L-Arginine + 2 L-Serine + L-Tyrosine + 2 L-Threonine + Myristoyl-CoA + L-2,4-Diaminobutyrate + 2 N5-formyl-N5-hydroxy-L-ornithine => H2O + CoA + 11 PPi + 11 AMP + 12 H+ + myristoylated pyoverdine intermediate (rxn58261)
- ATP + L-Threonine + an [AntC non-ribosomal peptide synthase] <=> PPi + AMP + an L-threonyl-[AntC non-ribosomal peptide synthase] (rxn58326)